# PGAM1
Organism: Homo sapiens

Complexes listed under this subunit:
- PGAM1 x2 [PDB; PDB:9lg2, PDB:8it4, PDB:8it7, PDB:4gpz, PDB:7xb8, PDB:5y65, PDB:8it6, PDB:5zrm]